MNXR173351: 1,4-beta-D-Glucan glucohydrolase

Reaction: alpha-D-glucose + D-cellotriose = D-cellotetraose + H2O
Mass and charge balanced.
Compounds:
- alpha-D-glucose (MNXM1105027; chebi:17925), C6H12O6, charge 0, SMILES OC[C@H]1O[C@H](O)[C@H](O)[C@@H](O)[C@@H]1O
- D-cellotriose (MNXM5664; chebi:3528), C18H32O16, charge 0, SMILES OC[C@H]1O[C@@H](O[C@H]2[C@H](O)[C@@H](O)[C@H](O[C@H]3[C@H](O)[C@@H](O)C(O)O[C@@H]3CO)O[C@@H]2CO)[C@H](O)[C@@H](O)[C@@H]1O
- D-cellotetraose (MNXM1371942; chebi:62974), C24H42O21, charge 0, SMILES OC[C@H]1O[C@@H](O[C@H]2[C@H](O)[C@@H](O)[C@H](O[C@H]3[C@H](O)[C@@H](O)[C@H](O[C@H]4[C@H](O)[C@@H](O)C(O)O[C@@H]4CO)O[C@@H]3CO)O[C@@H]2CO)[C@H](O)[C@@H](O)[C@@H]1O
- H2O (WATER; mnx:WATER), H2O, charge 0, SMILES [H]O[H]
EC numbers: 3.2.1.74 (glucan 1,4-beta-glucosidase)

The same reaction in each source database:
- ModelSEED rxn15426 (1,4-beta-D-Glucan glucohydrolase; R03801): H2O + Cellotetraose = Cellotriose + alpha-D-Glucose
